Hierarchy: ICD-11 International Classification of Diseases (part 16 of 21)
KEGG BRITE hierarchy br08411

22 Injury, poisoning or certain other consequences of external causes:
      NB52.1Z Fracture of unspecified pelvic bone without disruption of posterior arch of pelvic ring
    NB52.2 Fracture of the pelvic ring with incomplete disruption of posterior arch
    NB52.3 Fracture of pelvic ring with complete disruption of posterior arch
    NB52.4 Multiple fractures of lumbar spine or pelvis
    NB52.Y Other specified fracture of lumbar spine or pelvis
    NB52.Z Fracture of lumbar spine or pelvis, unspecified
  NB53 Dislocation or strain or sprain of joints or ligaments of lumbar spine or pelvis
    NB53.0 Traumatic rupture of lumbar intervertebral disc
    NB53.1 Dislocation of lumbar vertebra
    NB53.2 Dislocation of sacroiliac or sacrococcygeal joint without disruption of pelvic ring
    NB53.3 Dislocation of other or unspecified parts of lumbar spine or pelvis without disruption of pelvic ring
    NB53.4 Traumatic rupture of symphysis pubis without disruption of pelvic ring
    NB53.5 Strain or sprain of lumbar spine
    NB53.6 Strain or sprain of sacroiliac joint
    NB53.Y Other specified dislocation or strain or sprain of joints or ligaments of lumbar spine or pelvis
    NB53.Z Dislocation or strain or sprain of joints or ligaments of lumbar spine or pelvis, unspecified
  Injury of nerves or lumbar spinal cord at abdomen, lower back or pelvis level
    Injury of spinal cord at abdomen, lower back or pelvis level
      NB60 Concussion or oedema of lumbar spinal cord
      NB61 Concussion or oedema of sacral spinal cord
      NB62 Certain specified injuries of lumbar spinal cord
        NB62.0 Complete lesion of lumbar spinal cord
        NB62.1 Central cord syndrome of lumbar spinal cord
        NB62.2 Anterior cord syndrome of lumbar spinal cord
        NB62.3 Posterior cord syndrome of lumbar spinal cord
        NB62.4 Brown-Sequard syndrome of lumbar spinal cord
        NB62.5 Other incomplete cord syndrome of lumbar spinal cord
        NB62.6 Puncture wound or laceration of dura mater of lumbar spinal cord
      NB63 Certain specified injuries of sacral spinal cord
        NB63.0 Complete injury of sacral spinal cord
        NB63.1 Incomplete injury of sacral spinal cord
        NB63.Z Injury of sacral spinal cord, unspecified
      NB6Z Injury of spinal cord at abdomen, lower back or pelvis level, unspecified
    Injury of nerves at abdomen, lower back or pelvis level
      NB70 Injury of nerve root of lumbar spine
      NB71 Injury of nerve root of sacral spine
      NB72 Injury of cauda equina
      NB73 Injury of lumbosacral plexus
      NB74 Injury of lumbar, sacral or pelvic sympathetic nerves
      NB75 Injury of peripheral nerve of abdomen, lower back or pelvis
      NB7Y Other specified injury of nerves at abdomen, lower back or pelvis level
      NB7Z Injury of nerves at abdomen, lower back or pelvis level, unspecified
  NB90 Injury of blood vessels at abdomen, lower back or pelvis level
    NB90.0 Injury of abdominal aorta
      NB90.00 Minor laceration of abdominal aorta
      NB90.01 Major laceration of abdominal aorta
      NB90.0Y Other specified injury of abdominal aorta
      NB90.0Z Injury of abdominal aorta, unspecified
    NB90.1 Injury of inferior vena cava
      NB90.10 Minor laceration of inferior vena cava
      NB90.11 Major laceration of inferior vena cava
      NB90.1Y Other specified injury of inferior vena cava
      NB90.1Z Injury of inferior vena cava, unspecified
    NB90.2 Injury of coeliac artery
      NB90.20 Minor laceration of coeliac artery
      NB90.21 Major laceration of coeliac artery
      NB90.2Y Other specified injury of coeliac artery
      NB90.2Z Injury of coeliac artery, unspecified
    NB90.3 Injury of mesenteric artery
      NB90.30 Minor laceration mesenteric artery
      NB90.31 Major laceration of mesenteric artery
      NB90.3Y Other specified injury of mesenteric artery
      NB90.3Z Injury of mesenteric artery, unspecified
    NB90.4 Injury of portal or splenic vein
      NB90.40 Minor laceration of portal or splenic vein
      NB90.41 Major laceration of portal or splenic vein
      NB90.4Y Other specified injury of portal or splenic vein
      NB90.4Z Injury of portal or splenic vein, unspecified
    NB90.5 Injury of renal blood vessels
      NB90.50 Minor laceration of renal blood vessels
      NB90.51 Major laceration of renal blood vessels
      NB90.5Y Other specified injury of renal blood vessels
      NB90.5Z Injury of renal blood vessels, unspecified
    NB90.6 Injury of iliac blood vessels
      NB90.60 Minor laceration of iliac blood vessels
      NB90.61 Major laceration of iliac blood vessels
      NB90.6Y Other specified injury of iliac blood vessels
      NB90.6Z Injury of iliac blood vessels, unspecified
    NB90.7 Injury of multiple blood vessels at abdomen, lower back or pelvis level
    NB90.Y Injury of other specified blood vessels at abdomen, lower back or pelvis level
    NB90.Z Injury of unspecified blood vessel at abdomen, lower back or pelvis level
  NB91 Injury of intra-abdominal organs
    NB91.0 Injury of spleen
      NB91.00 Contusion of spleen, minor
      NB91.01 Contusion of spleen, major
      NB91.02 Laceration of spleen, minor
      NB91.03 Laceration of spleen, moderate
      NB91.04 Laceration of spleen, major
      NB91.05 Avulsion of spleen
      NB91.0Y Other specified injury of spleen
      NB91.0Z Injury of spleen, unspecified
    NB91.1 Injury of liver
      NB91.10 Contusion of liver
      NB91.11 Laceration of liver, minor
      NB91.12 Laceration of liver, moderate
      NB91.13 Laceration of liver, major
      NB91.14 Injury of hepatic duct
      NB91.1Y Other specified injury of liver
      NB91.1Z Injury of liver, unspecified
    NB91.2 Injury of gallbladder
    NB91.3 Injury of bile duct
    NB91.4 Injury of pancreas
      NB91.40 Contusion of pancreas
      NB91.41 Laceration of pancreas, minor
      NB91.42 Laceration of pancreas, moderate
      NB91.43 Laceration of pancreas, major
      NB91.4Y Other specified injury of pancreas
      NB91.4Z Injury of pancreas, unspecified
    NB91.5 Injury of stomach
      NB91.50 Contusion of stomach
      NB91.51 Laceration of stomach without perforation
      NB91.52 Laceration of stomach with perforation, avulsion or massive damage
      NB91.53 Ingestion injury of stomach without perforation
      NB91.54 Ingestion injury of stomach with perforation
      NB91.5Y Other specified injury of stomach
      NB91.5Z Injury of stomach, unspecified
    NB91.6 Injury of duodenum
      NB91.60 Contusion of duodenum
      NB91.61 Laceration of duodenum
      NB91.62 Primary blast injury of duodenum
      NB91.63 Perforation of duodenum
      NB91.6Y Other specified injury of duodenum
      NB91.6Z Injury of duodenum, unspecified
    NB91.7 Injury of small intestine
      NB91.70 Contusion of small intestine
      NB91.71 Laceration of small intestine
      NB91.72 Primary blast injury of small intestine
      NB91.7Y Other specified injury of small intestine
      NB91.7Z Injury of small intestine, unspecified
    NB91.8 Injury of colon
      NB91.80 Contusion of colon
      NB91.81 Laceration of colon
      NB91.82 Primary blast injury of colon
      NB91.8Y Other specified injury of colon
      NB91.8Z Injury of colon, unspecified
    NB91.9 Injury of rectum
      NB91.90 Contusion of rectum
      NB91.91 Laceration of rectum
      NB91.92 Primary blast injury of rectum
      NB91.9Y Other specified injury of rectum
      NB91.9Z Injury of rectum, unspecified
    NB91.A Injury of mesentery
    NB91.B Injury of multiple intra-abdominal organs
    NB91.Y Injury of other specified intra-abdominal organs
    NB91.Z Injury of intra-abdominal organs, unspecified
  NB92 Injury of urinary or pelvic organs
    NB92.0 Injury of kidney
      NB92.00 Contusion of kidney, minor
      NB92.01 Contusion of kidney, major
      NB92.02 Laceration of kidney, minor
      NB92.03 Laceration of kidney, moderate
      NB92.04 Laceration of kidney, major
      NB92.0Y Other specified injury of kidney
      NB92.0Z Injury of kidney, unspecified
    NB92.1 Injury of ureter
      NB92.10 Contusion of ureter
      NB92.11 Laceration of ureter
      NB92.1Y Other specified injury of ureter
      NB92.1Z Injury of ureter, unspecified
    NB92.2 Injury of bladder
      NB92.20 Contusion of bladder
      NB92.21 Laceration of bladder
      NB92.2Y Other specified injury of bladder
      NB92.2Z Injury of bladder, unspecified
    NB92.3 Injury of urethra
      NB92.30 Contusion of urethra
      NB92.31 Laceration of urethra
      NB92.3Y Other specified injury of urethra
      NB92.3Z Injury of urethra, unspecified
    NB92.4 Injury of ovary
      NB92.40 Contusion of ovary
      NB92.41 Laceration of ovary
      NB92.4Y Other specified injury of ovary
      NB92.4Z Injury of ovary, unspecified
    NB92.5 Injury of fallopian tube
    NB92.6 Injury of uterus
    NB92.7 Injury of urinary tract
    NB92.8 Injury of multiple pelvic organs
    NB92.Y Injury of other specified pelvic organs
    NB92.Z Injury of urinary or pelvic organs, unspecified
  NB93 Crushing injury or traumatic amputation of part of abdomen, lower back or pelvis
    NB93.0 Crushing injury of external genital organs
      NB93.00 Crushing injury of penis
      NB93.01 Crushing injury of testes or scrotum
      NB93.02 Crushing injury of vulva
      NB93.0Z Crushing injury of external genital organs, unspecified
    NB93.1 Crushing injury of other or unspecified parts of abdomen, lower back or pelvis
    NB93.2 Traumatic amputation of external genital organs
      NB93.20 Traumatic amputation of entire penis
      NB93.21 Traumatic amputation of part of penis
      NB93.22 Traumatic amputation of entire testis or scrotum
      NB93.23 Traumatic amputation of part of testis or scrotum
      NB93.24 Traumatic amputation of entire vulva
      NB93.25 Traumatic amputation of part of vulva
      NB93.2Z Traumatic amputation of external genital organs, unspecified
    NB93.3 Traumatic amputation of other or unspecified parts of abdomen, lower back or pelvis
  NB94 Injury of muscle, fascia or tendon of abdomen, lower back or pelvis
    NB94.0 Strain or sprain of muscle, fascia or tendon of abdomen
    NB94.1 Strain or sprain of muscle, fascia or tendon of lower back
    NB94.2 Strain or sprain of muscle, fascia or tendon of pelvis
    NB94.3 Laceration of muscle, fascia or tendon of abdomen
    NB94.4 Laceration of muscle, fascia or tendon of lower back
    NB94.5 Laceration of muscle, fascia or tendon of pelvis
    NB94.Y Other specified injury of muscle, fascia or tendon of abdomen, lower back or pelvis
    NB94.Z Injury of muscle, fascia or tendon of abdomen, lower back or pelvis, unspecified
  NB95 Injury of intra-abdominal organ with pelvic organ
  NB96 Other multiple injuries of abdomen, lower back or pelvis
  NB97 Certain specified injuries of abdomen, lower back or pelvis
    NB97.0 Retroperitoneal haemorrhage or haematoma
    NB97.1 Fractured penis
  NB98 Injury to female genital organ without specification of injury type
  NB99 Injury to male genital organ without specification of injury type
  NB9Y Other specified injuries to the abdomen, lower back, lumbar spine or pelvis
  NB9Z Injuries to the abdomen, lower back, lumbar spine or pelvis, unspecified
Injuries to the shoulder or upper arm
  NC10 Superficial injury of shoulder or upper arm
    NC10.0 Abrasion of shoulder or upper arm
    NC10.1 Contusion of shoulder or upper arm
    NC10.2 Multiple superficial injuries of shoulder or upper arm
    NC10.Y Other specified superficial injury of shoulder or upper arm
    NC10.Z Superficial injury of shoulder or upper arm, unspecified
  NC11 Open wound of shoulder or upper arm
    NC11.0 Laceration without foreign body of shoulder or upper arm
    NC11.1 Laceration with foreign body of shoulder or upper arm
    NC11.2 Puncture wound without foreign body of shoulder or upper arm
    NC11.3 Puncture wound with foreign body of shoulder or upper arm
    NC11.4 Open bite of shoulder or upper arm
    NC11.5 Multiple open wounds of shoulder or upper arm
    NC11.Y Other specified open wound of shoulder or upper arm
    NC11.Z Open wound of shoulder or upper arm, unspecified
  NC12 Fracture of shoulder or upper arm
    NC12.0 Fracture of clavicle
      NC12.00 Fracture of sternal end of clavicle
      NC12.01 Fracture of shaft of clavicle
      NC12.02 Fracture of acromial end of clavicle
      NC12.03 Multiple fractures of clavicle, alone
      NC12.0Y Other specified fracture of clavicle
      NC12.0Z Fracture of clavicle, unspecified
    NC12.1 Fracture of scapula
      NC12.10 Multiple fractures of scapula
      NC12.1Y Other specified fracture of scapula
      NC12.1Z Fracture of scapula, unspecified
    NC12.2 Fracture of upper end of humerus
      NC12.20 Fracture of upper end of humerus, head
      NC12.21 Fracture of surgical neck of humerus
      NC12.22 Fracture of anatomical neck of humerus
      NC12.23 Fracture of greater tuberosity of humerus
      NC12.24 Fracture of lesser tuberosity of humerus
      NC12.2Z Fracture of upper end of humerus, unspecified site
    NC12.3 Fracture of shaft of humerus
    NC12.4 Fracture of lower end of humerus
      NC12.40 Supracondylar fracture of humerus
      NC12.41 Fracture of lateral epicondyle of humerus
      NC12.42 Fracture of medial epicondyle of humerus
      NC12.43 Fracture of lateral condyle of humerus
      NC12.44 Fracture of medial condyle of humerus
      NC12.4Y Other specified fracture of lower end of humerus
      NC12.4Z Fracture of lower end of humerus, unspecified
    NC12.5 Multiple fractures of clavicle, scapula or humerus
    NC12.Y Other specified fracture of shoulder or upper arm
    NC12.Z Fracture of shoulder or upper arm, unspecified
  NC13 Dislocation or strain or sprain of joints or ligaments of shoulder girdle
    NC13.0 Dislocation of shoulder joint
    NC13.1 Dislocation of acromioclavicular joint
    NC13.2 Dislocation of sternoclavicular joint
    NC13.3 Dislocation of scapula
    NC13.4 Dislocation of other or unspecified parts of shoulder girdle
    NC13.5 Strain or sprain of shoulder joint
    NC13.6 Strain or sprain of acromioclavicular joint
    NC13.7 Strain or sprain of sternoclavicular joint
    NC13.8 Strain or sprain of other or unspecified parts of shoulder girdle
    NC13.Y Dislocation or sprain of other specified joints or ligaments of shoulder girdle
    NC13.Z Dislocation or strain or sprain of joints or ligaments of shoulder girdle, unspecified
  NC14 Injury of nerves at shoulder or upper arm level
    NC14.0 Injury of ulnar nerve at upper arm level
    NC14.1 Injury of median nerve at upper arm level
    NC14.2 Injury of radial nerve at upper arm level
    NC14.3 Injury of axillary nerve
    NC14.4 Injury of musculocutaneous nerve
    NC14.5 Injury of cutaneous sensory nerve at shoulder or upper arm level
    NC14.6 Injury of multiple nerves at shoulder or upper arm level
    NC14.Y Injury of other specified nerves at shoulder or upper arm level
    NC14.Z Injury of unspecified nerve at shoulder or upper arm level
  NC15 Injury of blood vessels at shoulder or upper arm level
    NC15.0 Injury of axillary artery
      NC15.00 Laceration of axillary artery
      NC15.0Y Other specified injury of axillary artery
      NC15.0Z Injury of axillary artery, unspecified
    NC15.1 Injury of brachial artery
      NC15.10 Laceration of brachial artery
      NC15.1Y Other specified injury of brachial artery
      NC15.1Z Injury of brachial artery, unspecified
    NC15.2 Injury of axillary or brachial vein
      NC15.20 Laceration of axillary or brachial vein
      NC15.2Y Other specified injury of axillary or brachial vein
      NC15.2Z Injury of axillary or brachial vein, unspecified
    NC15.3 Injury of superficial vein at shoulder or upper arm level
      NC15.30 Laceration of superficial vein at shoulder or upper arm level
      NC15.3Y Other specified injury of superficial vein at shoulder or upper arm level
      NC15.3Z Injury of superficial vein at shoulder or upper arm level, unspecified
    NC15.4 Injury of multiple blood vessels at shoulder or upper arm level
    NC15.Y Injury of other specified blood vessels at shoulder or upper arm level
    NC15.Z Injury of unspecified blood vessel at shoulder or upper arm level
  NC16 Injury of muscle, fascia, tendon or bursa at shoulder or upper arm level
    NC16.0 Injury of muscle or tendon of the rotator cuff of shoulder
      NC16.00 Strain or sprain of muscle or tendon of the rotator cuff of shoulder
      NC16.01 Laceration of muscle or tendon of the rotator cuff of shoulder
      NC16.0Y Other specified injury of muscle or tendon of the rotator cuff of shoulder
      NC16.0Z Injury of muscle or tendon of the rotator cuff of shoulder, unspecified
    NC16.1 Injury of muscle, fascia or tendon of long head of biceps
      NC16.10 Strain or sprain of muscle, fascia or tendon of long head of biceps
      NC16.11 Laceration of muscle, fascia or tendon of long head of biceps
      NC16.1Y Other specified injury of muscle, fascia or tendon of long head of biceps
      NC16.1Z Injury of muscle, fascia or tendon of long head of biceps, unspecified
    NC16.2 Injury of muscle, fascia or tendon of other parts of biceps
      NC16.20 Strain or sprain of muscle, fascia or tendon of other parts of biceps
      NC16.21 Laceration of muscle, fascia or tendon of other parts of biceps
      NC16.2Y Other specified injury of muscle, fascia or tendon of other parts of biceps
      NC16.2Z Injury of muscle, fascia or tendon of other parts of biceps, unspecified
    NC16.3 Injury of muscle, fascia or tendon of triceps
      NC16.30 Strain or sprain of muscle, fascia or tendon of triceps
      NC16.31 Laceration of muscle, fascia or tendon of triceps
      NC16.3Y Other specified injury of muscle, fascia or tendon of triceps
      NC16.3Z Injury of muscle, fascia or tendon of triceps, unspecified
    NC16.4 Injury of multiple muscles or tendons at shoulder or upper arm level
      NC16.40 Strain or sprain of multiple muscles or tendons at shoulder or upper arm level
      NC16.41 Laceration of multiple muscles or tendons at shoulder or upper arm level
      NC16.4Y Other specified injury of multiple muscles or tendons at shoulder or upper arm level
      NC16.4Z Injury of multiple muscles or tendons at shoulder or upper arm level, unspecified
    NC16.5 Injury of bursa of shoulder
    NC16.Y Injury of other specified muscle, fascia, tendon or bursa at shoulder or upper arm level
    NC16.Z Injury of unspecified muscle, fascia or tendon at shoulder or upper arm level
  NC17 Crushing injury of shoulder or upper arm
  NC18 Traumatic amputation of shoulder or upper arm
    NC18.0 Traumatic amputation at right shoulder joint
    NC18.1 Traumatic amputation at left shoulder joint
    NC18.2 Traumatic amputation at shoulder joint, bilateral
    NC18.3 Traumatic amputation at level between right shoulder and elbow
    NC18.4 Traumatic amputation at level between left shoulder and elbow
    NC18.5 Traumatic amputation at level between shoulder and elbow, bilateral
    NC18.Z Traumatic amputation of shoulder or upper arm, unspecified
  NC19 Multiple injuries of shoulder or upper arm
  NC1Y Other specified injuries to the shoulder or upper arm
  NC1Z Injuries to the shoulder or upper arm, unspecified
Injuries to the elbow or forearm
  NC30 Superficial injury of forearm
    NC30.0 Abrasion of elbow
    NC30.1 Contusion of elbow
    NC30.2 Abrasion of other or unspecified parts of forearm
    NC30.3 Contusion of other or unspecified parts of forearm
    NC30.4 Multiple superficial injuries of forearm
    NC30.Y Other specified superficial injury of forearm
    NC30.Z Superficial injury of forearm, unspecified
  NC31 Open wound of forearm
    NC31.0 Laceration without foreign body of forearm
    NC31.1 Laceration with foreign body of forearm
    NC31.2 Puncture wound without foreign body of forearm
    NC31.3 Puncture wound with foreign body of forearm
    NC31.4 Open bite of forearm
    NC31.5 Multiple open wounds of forearm
    NC31.Y Other specified open wound of forearm
    NC31.Z Open wound of forearm, unspecified
  NC32 Fracture of forearm
    NC32.0 Fracture of upper end of ulna
    NC32.1 Fracture of upper end of radius
    NC32.2 Fracture of shaft of ulna
    NC32.3 Fracture of shaft of radius
    NC32.4 Fracture of shafts of both ulna and radius
    NC32.5 Fracture of lower end of radius
      NC32.50 Fracture of lower end of radius, dorsal tilt
      NC32.51 Fracture of lower end of radius, volar tilt
      NC32.5Y Other specified fracture of lower end of radius
      NC32.5Z Fracture of lower end of radius, unspecified
    NC32.6 Fracture of lower end of both ulna and radius
    NC32.7 Multiple fractures of forearm
    NC32.Y Fracture of other specified parts of forearm
    NC32.Z Fracture of forearm, unspecified
  NC33 Dislocation or strain or sprain of joints or ligaments of elbow
    NC33.0 Dislocation of radial head
    NC33.1 Dislocation of elbow
    NC33.2 Traumatic rupture of radial collateral ligament
    NC33.3 Traumatic rupture of ulnar collateral ligament
    NC33.4 Strain or sprain of elbow
    NC33.Y Dislocation or sprain of other specified joints or ligaments of elbow
    NC33.Z Dislocation or strain or sprain of joints or ligaments of elbow, unspecified
  NC34 Injury of nerves at forearm level
    NC34.0 Injury of ulnar nerve at forearm level
    NC34.1 Injury of median nerve at forearm level
    NC34.2 Injury of radial nerve at forearm level
    NC34.3 Injury of cutaneous sensory nerve at forearm level
    NC34.4 Injury of multiple nerves at forearm level
    NC34.Y Injury of other specified nerves at forearm level
    NC34.Z Injury of unspecified nerve at forearm level
  NC35 Injury of blood vessels at forearm level
    NC35.0 Injury of ulnar artery at forearm level
      NC35.00 Laceration of ulnar artery at forearm level
      NC35.0Y Other specified injury of ulnar artery at forearm level
      NC35.0Z Injury of ulnar artery at forearm level, unspecified
    NC35.1 Injury of radial artery at forearm level
      NC35.10 Laceration of radial artery at forearm level
      NC35.1Y Other specified injury of radial artery at forearm level
      NC35.1Z Injury of radial artery at forearm level, unspecified
    NC35.2 Injury of vein at forearm level
      NC35.20 Laceration of vein at forearm level
      NC35.2Y Other specified injury of vein at forearm level
      NC35.2Z Injury of vein at forearm level, unspecified
    NC35.3 Injury of multiple blood vessels at forearm level
    NC35.Y Injury of other specified blood vessels at forearm level
    NC35.Z Injury of unspecified blood vessel at forearm level
  NC36 Injury of muscle, fascia, tendon or bursa at forearm level
    NC36.0 Injury of flexor muscle, fascia or tendon of thumb at forearm level
      NC36.00 Strain or sprain of flexor muscle, fascia or tendon of thumb at forearm level
      NC36.01 Laceration of flexor muscle, fascia or tendon of thumb at forearm level
      NC36.0Y Other specified injury of flexor muscle, fascia or tendon of thumb at forearm level
      NC36.0Z Injury of flexor muscle, fascia or tendon of thumb at forearm level, unspecified
    NC36.1 Injury of long flexor muscle, fascia or tendon of other finger at forearm level
      NC36.10 Strain or sprain of long flexor muscle, fascia or tendon of other finger at forearm level
      NC36.11 Laceration of long flexor muscle, fascia or tendon of other finger at forearm level
      NC36.1Y Other specified injury of long flexor muscle, fascia or tendon of other finger at forearm level
      NC36.1Z Injury of long flexor muscle, fascia or tendon of other finger at forearm level, unspecified
    NC36.2 Injury of other flexor muscle, fascia or tendon at forearm level
      NC36.20 Strain or sprain of other flexor muscle, fascia or tendon at forearm level
      NC36.21 Laceration of other flexor muscle, fascia or tendon at forearm level
      NC36.2Y Other specified injury of other flexor muscle, fascia or tendon at forearm level
      NC36.2Z Injury of other flexor muscle, fascia or tendon at forearm level, unspecified
    NC36.3 Injury of extensor or abductor muscles or tendons of thumb at forearm level
      NC36.30 Strain or sprain of extensor or abductor muscles or tendons of thumb at forearm level
      NC36.31 Laceration of extensor or abductor muscles or tendons of thumb at forearm level
      NC36.3Y Other specified injury of extensor or abductor muscles or tendons of thumb at forearm level
      NC36.3Z Injury of extensor or abductor muscles or tendons of thumb at forearm level, unspecified
    NC36.4 Injury of extensor muscle, fascia or tendon of other finger at forearm level
      NC36.40 Strain or sprain of extensor muscle, fascia or tendon of other finger at forearm level
      NC36.41 Laceration of extensor muscle, fascia or tendon of other finger at forearm level
      NC36.4Y Other specified injury of extensor muscle, fascia or tendon of other finger at forearm level
      NC36.4Z Injury of extensor muscle, fascia or tendon of other finger at forearm level, unspecified
    NC36.5 Injury of other extensor muscle, fascia or tendon at forearm level
      NC36.50 Strain or sprain of other extensor muscle, fascia or tendon at forearm level
      NC36.51 Laceration of other extensor muscle, fascia or tendon at forearm level
      NC36.5Y Other specified injury of other extensor muscle, fascia or tendon at forearm level
      NC36.5Z Injury of other extensor muscle, fascia or tendon at forearm level, unspecified
    NC36.6 Injury of multiple muscles or tendons at forearm level
    NC36.7 Injury of bursa of elbow
    NC36.Y Injury of other specified muscle, fascia, tendon or bursa at forearm level
    NC36.Z Injury of unspecified muscle, fascia, tendon or bursa at forearm level
  NC37 Crushing injury of forearm
    NC37.0 Crushing injury of elbow
    NC37.Y Crushing injury of other specified part of forearm
    NC37.Z Crushing injury of forearm, unspecified
  NC38 Traumatic amputation of forearm
    NC38.0 Traumatic amputation at right elbow level
    NC38.1 Traumatic amputation at left elbow level
    NC38.2 Traumatic amputation at elbow level, bilateral
    NC38.3 Traumatic amputation at level between right elbow and wrist
    NC38.4 Traumatic amputation at level between left elbow and wrist
    NC38.5 Traumatic amputation between elbow and wrist, bilateral
    NC38.Z Traumatic amputation of forearm, unspecified
  NC39 Multiple injuries of forearm
  NC3Y Other specified injuries to the elbow or forearm
  NC3Z Injuries to the elbow or forearm, unspecified
Injuries to the wrist or hand
  NC50 Injury to fingernail
  NC51 Superficial injury of wrist or hand
    NC51.0 Superficial injury of finger or thumb
      NC51.00 Abrasion of finger or thumb
      NC51.01 Contusion of finger or thumb
      NC51.0Y Other specified superficial injury of finger or thumb
      NC51.0Z Superficial injury of finger or thumb, unspecified
    NC51.1 Superficial injury of other parts of wrist or hand
      NC51.10 Contusion of other parts of wrist or hand
      NC51.11 Nonvenomous insect bite of other parts of wrist or hand
      NC51.1Y Other specified superficial injury of other parts of wrist or hand
      NC51.1Z Superficial injury of other parts of wrist or hand, unspecified
    NC51.2 Multiple superficial injuries of wrist or hand
  NC52 Open wound of wrist or hand
    NC52.0 Open wound of finger or thumb
      NC52.00 Laceration without foreign body of finger or thumb
      NC52.01 Laceration with foreign body of finger or thumb
      NC52.02 Puncture wound without foreign body of finger or thumb
      NC52.03 Puncture wound with foreign body of finger or thumb
      NC52.04 Open bite of finger or thumb
      NC52.0Y Other specified open wound of finger or thumb
      NC52.0Z Open wound of finger or thumb, unspecified
    NC52.1 Open wound of other parts of wrist or hand
      NC52.10 Laceration without foreign body of other parts of wrist or hand
      NC52.11 Laceration with foreign body of other parts of wrist or hand
      NC52.12 Puncture wound with foreign body of other parts of wrist or hand
      NC52.13 Puncture wound without foreign body of other parts of wrist or hand
      NC52.14 Open bite of other parts of wrist or hand
      NC52.1Y Other specified open wound of other parts of wrist or hand
      NC52.1Z Open wound of other parts of wrist or hand, unspecified
    NC52.2 Multiple open wounds of wrist or hand
  NC53 Fracture at wrist or hand level
    NC53.0 Fracture of scaphoid bone of hand
    NC53.1 Fracture of other carpal bone
    NC53.2 Fracture of first metacarpal bone
    NC53.3 Fracture of other metacarpal bone
      NC53.30 Fracture of shaft of other metacarpal bone
      NC53.31 Fracture of neck of other metacarpal bone
      NC53.3Y Fracture of other specified part of other metacarpal bone
      NC53.3Z Fracture of other metacarpal bone, unspecified
    NC53.4 Multiple fractures of metacarpal bones
    NC53.5 Fracture of thumb bone
    NC53.6 Fracture of other finger bone
      NC53.60 Fracture of index finger
      NC53.61 Fracture of middle finger
      NC53.62 Fracture of ring finger
      NC53.63 Fracture of little finger
      NC53.6Y Other specified fracture of other finger bone
      NC53.6Z Fracture of other finger bone, unspecified
    NC53.7 Multiple fractures of fingers
    NC53.Y Fracture at other specified part of wrist or hand level
    NC53.Z Fracture at wrist or hand level, unspecified
  NC54 Dislocation or strain or sprain of joints or ligaments at wrist or hand level
    NC54.0 Dislocation of wrist
      NC54.00 Dislocation of distal radioulnar joint
      NC54.01 Dislocation of radiocarpal joint
      NC54.02 Dislocation of midcarpal joint
      NC54.03 Dislocation of carpometacarpal joint of thumb
      NC54.04 Dislocation of other carpometacarpal joint
      NC54.05 Dislocation of metacarpal bone, proximal end
      NC54.0Y Dislocation of other specified part of wrist
      NC54.0Z Dislocation of wrist, unspecified
    NC54.1 Dislocation of thumb
      NC54.10 Dislocation of metacarpophalangeal joint of thumb
      NC54.11 Dislocation of interphalangeal joint of thumb
      NC54.1Y Dislocation of other specified part of thumb
      NC54.1Z Dislocation of thumb, unspecified
    NC54.2 Dislocation of finger
      NC54.20 Dislocation of metacarpophalangeal joint of finger
      NC54.21 Dislocation of interphalangeal joint of finger
      NC54.2Y Dislocation of other specified part of finger
      NC54.2Z Dislocation of finger, unspecified
    NC54.3 Multiple dislocations of fingers
    NC54.4 Traumatic rupture of ligament of wrist or carpus
      NC54.40 Traumatic rupture of scapholunate ligament
      NC54.41 Traumatic rupture of radiocarpal ligament
      NC54.42 Traumatic rupture of ulnocarpal ligament
      NC54.43 Traumatic rupture of lunotriquetral ligament
      NC54.4Y Traumatic rupture of other specified ligament of wrist or carpus
      NC54.4Z Traumatic rupture of ligament of wrist or carpus, unspecified
    NC54.5 Traumatic rupture of ligament of finger at metacarpophalangeal or interphalangeal joint
      NC54.50 Traumatic rupture of collateral ligament of finger at metacarpophalangeal or interphalangeal joint
      NC54.51 Traumatic rupture of palmar ligament of finger at metacarpophalangeal or interphalangeal joint
      NC54.52 Traumatic rupture of volar plate of finger at metacarpophalangeal or interphalangeal joint
      NC54.53 Traumatic rupture of other ligament of finger at metacarpophalangeal or interphalangeal joint
      NC54.5Z Traumatic rupture of ligament of finger at metacarpophalangeal or interphalangeal joint, unspecified
    NC54.6 Strain or sprain of wrist
      NC54.60 Strain or sprain of carpal joint
      NC54.61 Strain or sprain of radiocarpal joint
      NC54.62 Strain or sprain of carpometacarpal joint
      NC54.6Y Sprain of other specified part of wrist
      NC54.6Z Strain or sprain of wrist, unspecified
    NC54.7 Strain or sprain of thumb
      NC54.70 Strain or sprain of metacarpophalangeal joint of thumb
      NC54.71 Strain or sprain of interphalangeal joint of thumb
      NC54.7Y Sprain or strain of other specified part of thumb
      NC54.7Z Strain or sprain of thumb, unspecified
    NC54.8 Strain or sprain of finger
      NC54.80 Strain or sprain of metacarpophalangeal joint of finger
      NC54.81 Strain or sprain of interphalangeal joint of finger
      NC54.8Y Sprain of other specified part of finger
      NC54.8Z Strain or sprain of finger, unspecified
    NC54.Y Dislocation or sprain of other specified joints or ligaments at wrist or hand level
    NC54.Z Dislocation or strain or sprain of joints or ligaments at wrist or hand level, unspecified
  NC55 Injury of nerves at wrist or hand level
    NC55.0 Injury of ulnar nerve at wrist or hand level
    NC55.1 Injury of median nerve at wrist or hand level
    NC55.2 Injury of radial nerve at wrist or hand level
    NC55.3 Injury of multiple nerves at wrist or hand level
    NC55.Y Injury of other specified nerves at wrist or hand level
    NC55.Z Injury of unspecified nerve at wrist or hand level
  NC56 Injury of blood vessels at wrist or hand level
    NC56.0 Injury of ulnar artery at wrist or hand level
      NC56.00 Laceration of ulnar artery at wrist or hand level
      NC56.01 Contusion of ulnar artery at wrist or hand level
      NC56.0Y Other specified injury of ulnar artery at wrist or hand level
      NC56.0Z Injury of ulnar artery at wrist or hand level, unspecified
    NC56.1 Injury of radial artery at wrist or hand level
      NC56.10 Laceration of radial artery at wrist or hand level
      NC56.11 Contusion of radial artery at wrist or hand level
      NC56.1Y Other specified injury of radial artery at wrist or hand level
      NC56.1Z Injury of radial artery at wrist or hand level, unspecified
    NC56.2 Injury of superficial palmar arch
      NC56.20 Laceration of superficial palmar arch
      NC56.21 Contusion of superficial palmar arch
      NC56.2Y Other specified injury of superficial palmar arch
      NC56.2Z Injury of superficial palmar arch, unspecified
    NC56.3 Injury of deep palmar arch
      NC56.30 Laceration of deep palmar arch
      NC56.31 Contusion of deep palmar arch
      NC56.3Y Other specified injury of deep palmar arch
      NC56.3Z Injury of deep palmar arch, unspecified
    NC56.4 Injury of blood vessel of thumb
      NC56.40 Laceration of blood vessel of thumb
      NC56.41 Contusion of blood vessel of thumb
      NC56.4Y Other specified injury of blood vessel of thumb
      NC56.4Z Injury of blood vessel of thumb, unspecified
    NC56.5 Injury of blood vessel of other finger
      NC56.50 Laceration of blood vessel of other finger
      NC56.51 Contusion of blood vessel of other finger
      NC56.5Y Other specified injury of blood vessel of other finger
      NC56.5Z Injury of blood vessel of other finger, unspecified
    NC56.6 Injury of multiple blood vessels at wrist or hand level
      NC56.60 Laceration of multiple blood vessels at wrist or hand level
      NC56.61 Contusion of multiple blood vessels at wrist or hand level
      NC56.6Y Other specified injury of multiple blood vessels at wrist or hand level
      NC56.6Z Injury of multiple blood vessels at wrist or hand level, unspecified
    NC56.Y Injury of other specified blood vessels at wrist or hand level
    NC56.Z Injury of unspecified blood vessel at wrist or hand level
  NC57 Injury of muscle, fascia or tendon at wrist or hand level
    NC57.0 Injury of long flexor muscle, fascia or tendon of thumb at wrist or hand level
      NC57.00 Strain or sprain of long flexor muscle, fascia or tendon of thumb at wrist or hand level
      NC57.01 Laceration of long flexor muscle, fascia or tendon of thumb at wrist or hand level
      NC57.0Y Other specified injury of long flexor muscle, fascia or tendon of thumb at wrist or hand level
      NC57.0Z Injury of long flexor muscle, fascia or tendon of thumb at wrist or hand level, unspecified
    NC57.1 Injury of flexor muscle, fascia or tendon of other finger at wrist or hand level
      NC57.10 Strain or sprain of flexor muscle, fascia or tendon of other finger at wrist or hand level
      NC57.11 Laceration of flexor muscle, fascia or tendon of other finger at wrist or hand level
      NC57.1Y Other specified injury of flexor muscle, fascia or tendon of other finger at wrist or hand level
      NC57.1Z Injury of flexor muscle, fascia or tendon of other finger at wrist or hand level, unspecified
    NC57.2 Injury of extensor muscle, fascia or tendon of thumb at wrist or hand level
      NC57.20 Strain or sprain of extensor muscle, fascia or tendon of thumb at wrist or hand level
      NC57.21 Laceration of extensor muscle, fascia or tendon of thumb at wrist or hand level
      NC57.2Y Other specified injury of extensor muscle, fascia or tendon of thumb at wrist or hand level
      NC57.2Z Injury of extensor muscle, fascia or tendon of thumb at wrist or hand level, unspecified
    NC57.3 Injury of extensor muscle, fascia or tendon of other finger at wrist or hand level
      NC57.30 Strain or sprain of extensor muscle, fascia or tendon of other finger at wrist or hand level
      NC57.31 Laceration of extensor muscle, fascia or tendon of other finger at wrist or hand level
      NC57.3Y Other specified injury of extensor muscle, fascia or tendon of other finger at wrist or hand level
      NC57.3Z Injury of extensor muscle, fascia or tendon of other finger at wrist or hand level, unspecified
    NC57.4 Injury of intrinsic muscle, fascia or tendon of thumb at wrist or hand level
      NC57.40 Strain or sprain of intrinsic muscle, fascia or tendon of thumb at wrist or hand level
      NC57.41 Laceration of intrinsic muscle, fascia or tendon of thumb at wrist or hand level
      NC57.4Y Other specified injury of intrinsic muscle, fascia or tendon of thumb at wrist or hand level
      NC57.4Z Injury of intrinsic muscle, fascia or tendon of thumb at wrist or hand level, unspecified
    NC57.5 Injury of intrinsic muscle, fascia or tendon of other finger at wrist or hand level
      NC57.50 Strain or sprain of intrinsic muscle, fascia or tendon of other finger at wrist or hand level
      NC57.51 Laceration of intrinsic muscle, fascia or tendon of other finger at wrist or hand level
      NC57.5Y Other specified injury of intrinsic muscle, fascia or tendon of other finger at wrist or hand level
      NC57.5Z Injury of intrinsic muscle, fascia or tendon of other finger at wrist or hand level, unspecified
    NC57.6 Injury of multiple flexor muscles or tendons at wrist or hand level
    NC57.7 Injury of multiple extensor muscles or tendons at wrist or hand level
    NC57.Y Injury of other specified muscle, fascia or tendon at wrist or hand level
    NC57.Z Injury of unspecified muscle, fascia or tendon at wrist or hand level
  NC58 Crushing injury of wrist or hand
    NC58.0 Crushing injury of thumb
    NC58.1 Crushing injury of other finger
    NC58.2 Crushing injury of hand
    NC58.3 Crushing injury of wrist
    NC58.Y Crushing injury of other specified part of wrist or hand
    NC58.Z Crushing injury of wrist or hand, unspecified
  NC59 Traumatic amputation of wrist or hand
    NC59.0 Traumatic amputation of thumb
      NC59.00 Traumatic amputation at or near base of right thumb
      NC59.01 Traumatic amputation at or near base of left thumb
      NC59.02 Traumatic amputation at or near base of thumb, bilateral
      NC59.0Y Other specified traumatic amputation of thumb
      NC59.0Z Traumatic amputation of thumb, unspecified
    NC59.1 Traumatic amputation of other single finger
    NC59.2 Traumatic amputation of two or more fingers alone
      NC59.20 Traumatic amputation of two or more fingers at or near base, right hand
      NC59.21 Traumatic amputation of two or more fingers at or near base, left hand
      NC59.22 Traumatic amputation of two or more fingers alone at or near base, bilateral
      NC59.2Y Other specified traumatic amputation of two or more fingers alone
      NC59.2Z Traumatic amputation of two or more fingers alone, unspecified
    NC59.3 Combined traumatic amputation of finger with other parts of wrist or hand
    NC59.4 Traumatic amputation of hand at metacarpal level
    NC59.Z Traumatic amputation of wrist or hand, unspecified
  NC5A Multiple injuries of wrist or hand
    NC5A.0 Injury of multiple sites of hand
    NC5A.1 Injury of multiple sites of wrist
    NC5A.Y Other specified multiple injuries of wrist or hand
    NC5A.Z Multiple injuries of wrist or hand, unspecified
  NC5Y Other specified injuries to the wrist or hand
  NC5Z Injuries to the wrist or hand, unspecified
Injuries to the hip or thigh
  NC70 Superficial injury of hip or thigh
    NC70.0 Abrasion of hip
    NC70.1 Contusion of hip
    NC70.2 Abrasion of thigh
    NC70.3 Contusion of thigh
    NC70.4 Multiple superficial injuries of hip or thigh
    NC70.Y Other specified superficial injury of hip or thigh
    NC70.Z Superficial injury of hip or thigh, unspecified
  NC71 Open wound of hip or thigh
    NC71.0 Laceration without foreign body of hip or thigh
    NC71.1 Laceration with foreign body of hip or thigh
    NC71.2 Puncture wound without foreign body of hip or thigh
    NC71.3 Puncture wound with foreign body of hip or thigh
    NC71.4 Open bite of hip or thigh
    NC71.5 Multiple open wounds of hip or thigh
    NC71.Y Other specified open wound of hip or thigh
    NC71.Z Open wound of hip or thigh, unspecified
  NC72 Fracture of femur
    NC72.0 Fracture of head of femur
    NC72.1 Fracture of upper epiphysis of femur
    NC72.2 Fracture of neck of femur
      NC72.20 Fracture of neck of femur, subcapital
      NC72.21 Fracture of neck of femur, mid-cervical
      NC72.22 Fracture of base of neck of femur
      NC72.23 Intracapsular fracture of femur
      NC72.2Y Other specified fracture of neck of femur
      NC72.2Z Fracture of neck of femur, unspecified
    NC72.3 Fracture of trochanteric section of femur
      NC72.30 Intertrochanteric fracture of femur
      NC72.31 Pertrochanteric fracture of femur
      NC72.3Y Fracture of other specified trochanteric section of femur
      NC72.3Z Fracture of unspecified trochanteric section of femur
    NC72.4 Subtrochanteric fracture of femur
    NC72.5 Fracture of shaft of femur
    NC72.6 Fracture of lower end of femur
      NC72.60 Fracture of lower end of femur not extending into joint, simple
      NC72.61 Fracture of lower end of femur not extending into joint, wedge
      NC72.62 Fracture of lower end of femur not extending into joint, complex
      NC72.63 Fracture of lower end of femur extending into joint, lateral condyle
      NC72.64 Fracture of lower end of femur extending into joint, medial condyle
      NC72.65 Fracture of lower end of femur extending into joint, frontal
      NC72.66 Fracture of lower end of femur extending into joint, complete articular
      NC72.6Y Other specified fracture of lower end of femur
      NC72.6Z Fracture of lower end of femur, unspecified
    NC72.7 Multiple fractures of femur
    NC72.8 Fractures of other parts of femur
    NC72.Y Other specified fracture of femur
    NC72.Z Fracture of femur, unspecified
  NC73 Dislocation or strain or sprain of joint or ligaments of hip
    NC73.0 Dislocation of hip
      NC73.00 Posterior dislocation of hip
      NC73.01 Obturator dislocation of hip
      NC73.02 Other anterior dislocation of hip
      NC73.03 Central dislocation of hip
      NC73.0Y Other specified dislocation of hip
      NC73.0Z Dislocation of hip, unspecified
    NC73.1 Strain or sprain of hip
      NC73.10 Iliofemoral ligament strain or sprain of hip
      NC73.11 Ischiocapsular ligament strain or sprain of hip
      NC73.1Y Other specified strain or sprain of hip
      NC73.1Z Strain or sprain of hip, unspecified
  NC74 Injury of nerves at hip or thigh level
    NC74.0 Injury of sciatic nerve at hip or thigh level
    NC74.1 Injury of femoral nerve at hip or thigh level
    NC74.2 Injury of cutaneous sensory nerve at hip or thigh level
    NC74.3 Injury of multiple nerves at hip or thigh level
    NC74.Y Injury of other specified nerves at hip or thigh level
    NC74.Z Injury of unspecified nerve at hip or thigh level
  NC75 Injury of blood vessels at hip or thigh level
    NC75.0 Injury of femoral artery
      NC75.00 Laceration of femoral artery, minor
      NC75.01 Laceration of femoral artery, major
      NC75.0Y Other specified injury of femoral artery
      NC75.0Z Injury of femoral artery, unspecified
    NC75.1 Injury of femoral vein at hip or thigh level
      NC75.10 Laceration of femoral vein at hip or thigh level, minor
      NC75.11 Laceration of femoral vein at hip or thigh level, major
      NC75.1Y Other specified injury of femoral vein at hip or thigh level
      NC75.1Z Injury of femoral vein at hip or thigh level, unspecified
    NC75.2 Injury of greater saphenous vein at hip or thigh level
      NC75.20 Laceration of greater saphenous vein at hip or thigh level, minor
      NC75.21 Laceration of greater saphenous vein at hip or thigh level, major
      NC75.2Y Other specified injury of greater saphenous vein at hip or thigh level
      NC75.2Z Injury of greater saphenous vein at hip or thigh level, unspecified
    NC75.3 Injury of multiple blood vessels at hip or thigh level
    NC75.Y Injury of other specified blood vessels at hip or thigh level
    NC75.Z Injury of unspecified blood vessel at hip or thigh level
  NC76 Injury of muscle, fascia, tendon or bursa at hip or thigh level
    NC76.0 Injury of muscle, fascia or tendon of hip
      NC76.00 Strain or sprain of muscle, fascia or tendon of hip
      NC76.01 Laceration of muscle, fascia or tendon of hip
      NC76.0Y Other specified injury of muscle, fascia or tendon of hip
      NC76.0Z Injury of muscle, fascia or tendon of hip, unspecified
    NC76.1 Injury of quadriceps muscle or tendon
      NC76.10 Strain or sprain of quadriceps muscle or tendon
      NC76.11 Laceration of quadriceps muscle or tendon
      NC76.1Y Other specified injury of quadriceps muscle or tendon
      NC76.1Z Injury of quadriceps muscle or tendon, unspecified
    NC76.2 Injury of adductor muscle, fascia or tendon of thigh
      NC76.20 Strain or sprain of adductor muscle, fascia or tendon of thigh
      NC76.21 Laceration of adductor muscle, fascia or tendon of thigh
      NC76.2Y Other specified injury of adductor muscle, fascia or tendon of thigh
      NC76.2Z Injury of adductor muscle, fascia or tendon of thigh, unspecified
    NC76.3 Injury of muscle, fascia or tendon of the posterior muscle group at thigh level
      NC76.30 Strain or sprain of muscle, fascia or tendon of the posterior muscle group at thigh level
      NC76.31 Laceration of muscle, fascia or tendon of the posterior muscle group at thigh level
      NC76.3Y Other specified injury of muscle, fascia or tendon of the posterior muscle group at thigh level
      NC76.3Z Injury of muscle, fascia or tendon of the posterior muscle group at thigh level, unspecified
    NC76.4 Injury of multiple muscles or tendons at hip or thigh level
      NC76.40 Injury of bursa of hip
      NC76.4Y Other specified injury of multiple muscles or tendons at hip or thigh level
      NC76.4Z Injury of multiple muscles or tendons at hip or thigh level, unspecified
    NC76.Y Injury of other specified muscle, fascia, tendon or bursa at hip or thigh level
    NC76.Z Injury of unspecified muscle, fascia, tendon or bursa at hip or thigh level
  NC77 Crushing injury of hip or thigh
    NC77.0 Crushing injury of hip
    NC77.1 Crushing injury of thigh
    NC77.2 Crushing injury of hip with thigh
    NC77.Z Crushing injury of hip or thigh, unspecified
  NC78 Traumatic amputation of hip or thigh
    NC78.0 Traumatic amputation at right hip joint
    NC78.1 Traumatic amputation at left hip joint
    NC78.2 Traumatic amputation at hip joint, bilateral
    NC78.3 Traumatic amputation at level between right hip and knee
    NC78.4 Traumatic amputation at level between left hip and knee
    NC78.5 Traumatic amputation at level between hip and knee, bilateral
    NC78.Z Traumatic amputation of hip or thigh, unspecified
  NC79 Multiple injuries of hip or thigh
  NC7Y Other specified injuries to the hip or thigh
  NC7Z Injuries to the hip or thigh, unspecified
Injuries to the knee or lower leg
  NC90 Superficial injury of knee or lower leg
    NC90.0 Abrasion of knee
    NC90.1 Contusion of knee
    NC90.2 Abrasion of other or unspecified parts of lower leg
    NC90.3 Contusion of other or unspecified parts of lower leg
    NC90.4 Multiple superficial injuries of lower leg
    NC90.Y Other specified superficial injury of knee or lower leg
    NC90.Z Superficial injury of knee or lower leg, unspecified
  NC91 Open wound of knee or lower leg
    NC91.0 Laceration without foreign body of lower leg
    NC91.1 Laceration with foreign body of lower leg
    NC91.2 Puncture wound without foreign body of lower leg
    NC91.3 Puncture wound with foreign body of lower leg
    NC91.4 Open bite of lower leg
    NC91.5 Multiple open wounds of lower leg
    NC91.Y Other specified open wound of knee or lower leg
    NC91.Z Open wound of knee or lower leg, unspecified
  NC92 Fracture of lower leg, including ankle
    NC92.0 Fracture of patella
    NC92.1 Fracture of upper end of tibia
      NC92.10 Avulsion of cruciate ligament insertion
      NC92.11 Avulsion of tibial tuberosity
      NC92.12 Metaphyseal fracture of upper end of tibia
      NC92.13 Fracture of upper end of tibia, lateral condyle
      NC92.14 Fracture of upper end of tibia, medial condyle
      NC92.1Y Other specified fracture of upper end of tibia
      NC92.1Z Fracture of upper end of tibia, unspecified
    NC92.2 Fracture of shaft of tibia
    NC92.3 Fracture of lower end of tibia
    NC92.4 Fracture of fibula
      NC92.40 Avulsion of fibular head
      NC92.4Y Other specified fracture of fibula
      NC92.4Z Fracture of fibula, unspecified
    NC92.5 Fracture of medial malleolus
    NC92.6 Fracture of lateral malleolus
    NC92.7 Complex fractures of ankle
